# Alpha-actinin-1 (gene ACTN1, UniProt Q3B7N2, BMDBP02822)

Organism: Bos taurus
Type: enzyme
General function: Involved in actin filament binding
Specific function: F-actin cross-linking protein which is thought to anchor actin to a variety of intracellular structures. This is a bundling protein (By similarity).

## Pathways
FAS signaling pathway ( CD95 ) (SMP0120939)

## Associated metabolites
Calcium